Functional roles, each with the reactions it catalyses.

Glutathione reductase (EC 1.8.1.7)
  rxn00086: NADP + 2 GSH <=> NADPH + H+ + Oxidized glutathione
Alpha-ketoglutarate-dependent taurine dioxygenase (EC 1.14.11.17)
  rxn03630: O2 + 2-Oxoglutarate + Taurine => CO2 + Succinate + Sulfite + Aminoacetaldehyde

These steps belong to the SEED subsystem Experimental-DCE degrader.
Class: Experimental Subsystems